Reaction: NADH + H+ + O2 + Imidazole-4-acetate <-> NAD+ + H2O + 4-Imidazolone-5-acetate (SABIO-RK)